Pathway: formaldehyde degradation
Organism: Pyrenophora teres f. teres (strain 0-1) (Barley net blotch fungus) (Drechslera teres f. teres)

Class: One-carbon metabolism

Sub-pathway: formate from formaldehyde (glutathione route)
Step 1 of 3: Putative glutathione-dependent formaldehyde-activating enzyme, gene PTT_17259, UniProt E3S405, EC 4.4.1.22
  S-(hydroxymethyl)glutathione = glutathione + formaldehyde [RHEA:22488]
  Cofactors: Zn(2+)
  Function: Catalyzes the condensation of formaldehyde and glutathione to S-hydroxymethylglutathione.
  Evidence for the pathway: by sequence model
